AMP biosynthesis via de novo pathway in Francisella tularensis subsp. holarctica (strain LVS)

Class: Purine metabolism

Sub-pathway: AMP from IMP
Step 1 of 2: Adenylosuccinate synthetase, gene purA (FTL_1930), UniProt Q2A167, EC 6.3.4.4
  IMP + L-aspartate + GTP = N(6)-(1,2-dicarboxyethyl)-AMP + GDP + phosphate + 2 H(+) [RHEA:15753]
  Cofactors: Mg(2+)
  Location: Cytoplasm
  Evidence for the pathway: by sequence model
